iETEC_1333: Pentose Phosphate Pathway
Organism: Escherichia coli ETEC H10407
12 reactions and 13 genes.

reaction | equation | compartment | EC | gene rule | PMID
Glucose 6-phosphate dehydrogenase | D-Glucose 6-phosphate + NADP+ <=> 6-phospho-D-glucono-1,5-lactone + H+ + NADPH | cytosol | 1.1.1.363, 1.1.1.49 | ETEC_1885 | -
6-phosphogluconolactonase | 6-phospho-D-glucono-1,5-lactone + H2O => 6-Phospho-D-gluconate + H+ | cytosol | 3.1.1.31 | ETEC_0771 | -
6-phosphogluconate dehydratase | 6-Phospho-D-gluconate => 2-Dehydro-3-deoxy-D-gluconate 6-phosphate + H2O | cytosol | 4.2.1.12 | ETEC_1884 | -
2-dehydro-3-deoxy-phosphogluconate aldolase | 2-Dehydro-3-deoxy-D-gluconate 6-phosphate => Glyceraldehyde 3-phosphate + Pyruvate | cytosol | 4.1.2.14, 4.1.2.55 | ETEC_1883 | -
Transaldolase | Glyceraldehyde 3-phosphate + Sedoheptulose 7-phosphate <=> D-Erythrose 4-phosphate + D-Fructose 6-phosphate | cytosol | 2.2.1.2 | ETEC_2568 or ETEC_0008 | -
Sedoheptulose 1,7-bisphosphate D-glyceraldehyde-3-phosphate-lyase | Sedoheptulose 1,7-bisphosphate <=> Dihydroxyacetone phosphate + D-Erythrose 4-phosphate | cytosol | 4.1.2.13 | ETEC_3117 | -
Transketolase | D-Erythrose 4-phosphate + D-Xylulose 5-phosphate <=> D-Fructose 6-phosphate + Glyceraldehyde 3-phosphate | cytosol | 2.2.1.1 | ETEC_2569 | -
Transketolase | Alpha-D-Ribose 5-phosphate + D-Xylulose 5-phosphate <=> Glyceraldehyde 3-phosphate + Sedoheptulose 7-phosphate | cytosol | 2.2.1.1 | ETEC_2569 | -
Phosphofructokinase (s7p) | ATP + Sedoheptulose 7-phosphate => ADP + H+ + Sedoheptulose 1,7-bisphosphate | cytosol | 2.7.1.11 | ETEC_4185 | -
Phosphogluconate dehydrogenase | 6-Phospho-D-gluconate + NADP+ => CO2 + NADPH + D-Ribulose 5-phosphate | cytosol | 1.1.1.44, 1.1.1.351 | ETEC_2173 | -
Ribulose 5-phosphate 3-epimerase | D-Ribulose 5-phosphate <=> D-Xylulose 5-phosphate | cytosol | 5.1.3.1 | ETEC_3636 | -
Ribose-5-phosphate isomerase | Alpha-D-Ribose 5-phosphate <=> D-Ribulose 5-phosphate | cytosol | 5.3.1.6 | ETEC_3106 or ETEC_4400 | -